Organism: Rattus norvegicus
Assembly: Heteropentamer

Components:
1. Chrna4 processed chain (Neuronal acetylcholine receptor subunit alpha-4, UniProt P09483-PRO_0000000354)
2. Chrnb4 processed chain (Neuronal acetylcholine receptor subunit beta-4, UniProt P12392-PRO_0000000391)

Ligands: acetylcholine (CHEBI:15355); nicotine (CHEBI:18723)
ChEMBL targets: CHEMBL1907595
Evidence: physical interaction evidence used in manual assertion (ECO:0000353); intact:EBI-10828368
References: PMID 10353988, PMID 19481063, PMID 20566638, PMID 19126755, PMID 25460185

Complex: Neuronal nicotinic acetylcholine receptor complex, alpha4-beta4
Complex Portal accession: CPX-219
Also called: neuronal nicotinic acetylcholine-gated cation channel complex; neuronal nicotinic acetylcholine-gated receptor complex; neuronal nicotinic acetylcholine-gated receptor-channel complex; ionotropic acetylcholine receptor complex; neuronal acetylcholine receptor; alpha4-beta4; neuronal nicotinic acetylcholine-gated ion channel complex; neuronal nicotinic cholinergic receptor complex, alpha4-beta4

A ligand-gated ion channel receptor complex that is sensitive to endogenous achetylcholine and exogenous nicotinic agents. Ligand binding causes a conformational change of the receptor resulting in the formation of a pore that is permeable to Na+ and/or Ca2+ (inward) and K+ (outward) thereby depolarising the neuron. Mediates fast, short-lived synaptic transmission of neurotransmitters. Upregulated by pro-inflammatory cytokines, like TNF-alpha.

Properties: Pentamer with probable stoichiometry of 2:3 or 3:2. The alpha subunit always supplies the ‘plus’-side of the ligand binding interface and determines ligand affinity whilst any subunit can supply the ‘minus’-binding side which determines ligand selectivity. At least two ligand binding sides are present. Each subunit has four transmembrane domains and the transmembrane domains 2 line the channel influencing channel conductance and ion selectivity. Signal sequences guide cotranslational assembly in the ER membrane. Palmitoylation of cysteine residues during assembly influence cell-specific expression on the plasma membrane. N-linked, NH2-terminal glycosylation is required for insertion into the plasma membrane. Phosphorylation of the cytoplasmic loop regulates assembly, expression and function. MW ~290 kD for pentamer.

Gene Ontology: nicotinic acetylcholine-gated receptor-channel complex (GO:0005892); acetylcholine-gated cation channel activity (GO:0022848); acetylcholine binding (GO:0042166); membrane depolarization (GO:0051899)